# Androgen receptor agonist
KEGG drug group DG01590

Class:
- Hormonal agent

Members:
- Anabolic steroid
- D07456  Androstanolone (INN)
- D00444  Stanozolol (JAN/USP/INN)
- D00389  Metandienone (INN)
- DG00140  Metenolone
- D08193  Metenolone (INN)
- D01301  Methenolone enanthate (USAN); Metenolone enanthate (JP18)
- D01375  Methenolone acetate (USAN); Metenolone acetate (JP18)  <JP>
- D00490  Oxymetholone (JP18/USP/INN)
- D05674  Quinbolone (USAN/INN)
- DG00141  Prasterone
- D08409  Prasterone (USAN/INN)  <US>
- D01616  Sodium prasterone sulfate hydrate (JP18)
- D00462  Oxandrolone (JAN/USP/INN)
- D07127  Norethandrolone (INN)
- DG00142  Nandrolone
- D08250  Nandrolone (INN)
- D00955  Nandrolone decanoate (JAN/USP)
- D00956  Nandrolone phenpropionate (USP); Nandrolone phenylpropionate (JAN)
- D01476  Nandrolone cyclohexylpropionate (JAN)
- D01737  Nandrolone furylpropionate (JAN)
- D05116  Nandrolone cyclotate (USAN)
- D08251  Nandrolone laurate
- D01414  Ethylestrenol (USAN/INN); Ethylnandrol (JAN)
- D01149  Oxabolone cipionate (JAN/INN)
- DG01275  Boldenone
- D07536  Boldenone (INN)
- D03145  Boldenone undecylenate (USAN)
- DG01276  Methandriol
- D08196  Methandriol (INN)
- D08197  Methandriol dipropionate
- DG01631  Trenbolone
- D08627  Trenbolone (INN)
- D06211  Trenbolone acetate (USP)
- DG01632  Clostebol
- D07731  Clostebol (INN)
- D07732  Clostebol acetate (BAN)
- D01533  Mestanolone (JAN/INN)
- D01461  Bolandiol dipropionate (JAN/USAN)
- D03144  Bolasterone (USAN/INN)
- D03146  Bolenol (USAN)
- D03147  Bolmantalate (USAN/INN)
- D05204  Norbolethone (USAN)
- D05925  Stenbolone acetate (USAN)
- D00327  Fluoxymesterone (JAN/USP/INN)
- D00408  Methyltestosterone (JP18/USP/INN)  <US>
- Testosterone
- D00075  Testosterone (JAN/USP)  <US>
- D00957  Testosterone cypionate (USP)  <US>
- D00958  Testosterone enanthate (JP18/USP)  <JP/US>
- D00959  Testosterone propionate (JP18/USP)
- D06085  Testosterone ketolaurate (USAN/INN)
- D06086  Testosterone phenylacetate (USAN)
- D06087  Testosterone undecanoate (USAN)  <US>
- D08573  Testosterone decanoate
- D08574  Testosterone phenylpropionate
- D04947  Mesterolone (USAN/INN)
- D00289  Danazol (JP18/USP/INN)  <JP/US>
- D05025  Mibolerone (USP/INN)
- D05174  Nisterime acetate (USAN)
- D05837  Silandrone (USAN/INN)
